lolA-rarA
Escherichia coli K-12 MG1655, RegulonDB 14.5

Location: 937372-939337, forward strand
Promoter sequences: the transcription start is the capital letter

Genes in order:
1. lolA (b0891): outer membrane lipoprotein carrier protein
2. rarA (b0892): replication-associated recombination protein A

Transcription units:
- lolA, rarA, from promoter lolAp (sigma70), start -44 from lolA, sequence aactgaaaattcagtattttcttctttcctcaagctgattattagcctggaatagagagtAgagggaactcccgatcggga; activated by RcsB-phosphorylated. Weak evidence.
